Illustrates the Nrf2 (nuclear factor erythroid 2-related factor 2) signaling pathway in response to oxidative stress
New Insights in Natural Bioactive Compounds for Periodontal Disease: Advanced Molecular Mechanisms and Therapeutic Potential. Nada Tawfig Hashim, et al. Molecules. 2025 Feb;30(4). PMC11858609, F4

Illustrates the Nrf2 (nuclear factor erythroid 2-related factor 2) signaling pathway in response to oxidative stress. Under normal conditions, Nrf2 is bound to Keap1 in the cytoplasm, leading to its degradation. Upon oxidative stress or exposure to ROS/electrophiles, Nrf2 dissociates from Keap1 and translocates into the nucleus, where it binds to antioxidant response elements (ARE) to promote the expression of antioxidant proteins. Phytochemicals such as curcumin, EGCG, and resveratrol enhance Nrf2 activation by stabilizing Nrf2, oxidizing cysteine residues, or activating AMPK, which phosphorylates Nrf2. This pathway plays a crucial role in cellular defense mechanisms against oxidative damage. Created with BioRender.com

Text mining of the figure suggests these Homo sapiens genes: GABPA, NFE2L2, PRKAA1, PRKAA2, PRKAB1, PRKAB2, PRKAG1, PRKAG2, PRKAG3, KEAP1
